Neoabietal (cpd08683) in ModelSEED biochemistry

formula C20H30O, charge 0, mass 286.0; SMILES CC(C)=C1C=C2CC[C@@H]3[C@](C)(CCC[C@@]3(C)C=O)[C@H]2CC1; InChIKey JPCTZWFFRZZTMM-LWYYNNOASA-N

Synonyms: Neoabietinal

KEGG C11885

Formed in:
- Neoabietol => 2 H+ + Neoabietal (rxn04229, EC 1.14.13.-)
Consumed in:
- Neoabietal => Neoabietic acid (rxn04232)